Pathway: L-arginine biosynthesis
Organism: Staphylococcus aureus (strain USA300)

Class: Amino-acid biosynthesis

Regulator: Arginine repressor, gene argR (SAUSA300_1469), UniProt Q2FGL3
  Location: Cytoplasm
  Function: Regulates arginine biosynthesis genes.

Sub-pathway: N(2)-acetyl-L-ornithine from L-glutamate
Step 2 of 4: Acetylglutamate kinase, gene argB (SAUSA300_0184), UniProt Q2FK80, EC 2.7.2.8
  N-acetyl-L-glutamate + ATP = N-acetyl-L-glutamyl 5-phosphate + ADP [RHEA:14629]
  Location: Cytoplasm
  Function: Catalyzes the ATP-dependent phosphorylation of N-acetyl-L-glutamate.
  Evidence for the pathway: by sequence model
Step 3 of 4: N-acetyl-gamma-glutamyl-phosphate reductase, gene argC (SAUSA300_0186), UniProt Q2FK78, EC 1.2.1.38
  N-acetyl-L-glutamate 5-semialdehyde + phosphate + NADP(+) = N-acetyl-L-glutamyl 5-phosphate + NADPH + H(+) [RHEA:21588]
  Location: Cytoplasm
  Function: Catalyzes the NADPH-dependent reduction of N-acetyl-5-glutamyl phosphate to yield N-acetyl-L-glutamate 5-semialdehyde.
  Evidence for the pathway: by sequence model

Sub-pathway: carbamoyl phosphate from bicarbonate
Step 1 of 1: Carbamoyl phosphate synthase large chain, gene carB (SAUSA300_1096), UniProt Q2FHN5, EC 6.3.4.16, 6.3.5.5
  hydrogencarbonate + L-glutamine + 2 ATP + H2O = carbamoyl phosphate + L-glutamate + 2 ADP + phosphate + 2 H(+) [RHEA:18633]
  hydrogencarbonate + NH4(+) + 2 ATP = carbamoyl phosphate + 2 ADP + phosphate + 2 H(+) [RHEA:18029]
  Cofactors: Mg(2+), Mn(2+)
  Evidence for the pathway: by sequence model

Sub-pathway: L-arginine from L-ornithine and carbamoyl phosphate
Step 2 of 3: Argininosuccinate synthase, gene argG (SAUSA300_0864), UniProt Q2FIB4, EC 6.3.4.5
  L-citrulline + L-aspartate + ATP = 2-(N(omega)-L-arginino)succinate + AMP + diphosphate + H(+) [RHEA:10932]
  Location: Cytoplasm
  Evidence for the pathway: by sequence model
Step 3 of 3: Argininosuccinate lyase, gene argH (SAUSA300_0863), UniProt Q2FIB5, EC 4.3.2.1
  2-(N(omega)-L-arginino)succinate = fumarate + L-arginine [RHEA:24020]
  Location: Cytoplasm
  Evidence for the pathway: by sequence model
